EC 1.14.13.24: 3-hydroxybenzoate 6-monooxygenase (BRENDA) (part 2 of 2)

Localisation:
- mitochondrion; Candida parapsilosis [Holesova 2011]

Source tissue:
- effects of carbon sources for growth on enzyme substrate specificity, overview; Pseudomonas alcaligenes [Gao 2005]
- strain NCIMB 12038 utilizes naphthalene as a sole source of carbon and energy; Rhodococcus sp. [Liu 2010]

Post-translational modification:
- lipoprotein (the phospholipid has been proposed to be important for orienting the 3-HB substrate of 3HB6H for regioselective hydroxylation at C6); Rhodococcus jostii [Westphal 2021]
- lipoprotein (the recombinant 3HB6H expressed in Escherichia coil contains phosphatidylglycerol, while phosphatidylethanolamine is not detected); Martelella sp. AD-3 [Chen 2018]

Variants:
- construction of a P25X xlnD knockout mutant strain G50, no induction after growth on lactate and 3-hydroxy-4-methylbenzoate in contrast to the wild-type enzyme, slightly reduced activity with 3-hydroxybenzoate and gentisate; Pseudomonas alcaligenes [Gao 2005]
- construction of a nagX knockout mutant of strain CJ2 defective in nagX, the mutant fails to grow on 3-hydroxybenzoate but grows normally on naphthalene; Polaromonas naphthalenivorans [Park 2007]
- A308G (site-directed mutagenesis, the mutant shows reduced activity compared to wild-type enzyme, comparison of FAD contents); Martelella sp. AD-3 [Chen 2018]
- H213A (inactive, but the strength of substrate binding is not affected by the mutation); Rhodococcus jostii [Montersino 2013]
- H213A (the mutant enzyme cannot catalyze hydroxylation); Rhodococcus jostii [Sucharitakul 2016]
- H213D (the mutant enzyme can bind to 3-hydroxybenzoate with similar affinity as the wild-type enzyme and form C4a-hydroperoxy intermediate. It produces 2,5-dihydroxybenzoate with yields of 52%); Rhodococcus jostii [Sucharitakul 2016]
- H213E (the mutant enzyme can bind to 3-hydroxybenzoate with similar affinity as the wild-type enzyme and form C4a-hydroperoxy intermediate. It produces 2,5-dihydroxybenzoate with yields of 92%. The hydroxylation rate constant of the mutant enzyme (35/s) is similar to that of wild-type enzyme (36/s) and this variant has an efficiency of hydroxylation (92%) similar to the wild-type enzyme (86%)); Rhodococcus jostii [Sucharitakul 2016]
- H213S (inactive); Rhodococcus jostii [Montersino 2013]
- H213S (the mutant enzyme can bind to 3-hydroxybenzoate with similar affinity as the wild-type enzyme and form C4a-hydroperoxy intermediate. It produces 2,5-dihydroxybenzoate with yields of 28%); Rhodococcus jostii [Sucharitakul 2016]
- Q301E (inactive); Rhodococcus jostii [Montersino 2013]
- Q305P (site-directed mutagenesis, the mutant shows reduced activity compared to wild-type enzyme, comparison of FAD contents); Martelella sp. AD-3 [Chen 2018]
- R169E (site-directed mutagenesis, inactive mutant); Klebsiella oxytoca [Liu 2005]
- Y105F (the mutant shows less affinity for the aromatic substrate and lower catalytic efficiency compared to the wild type enzyme); Rhodococcus jostii [Montersino 2013]
- Y217A (the mutant enzyme does not show any perturbation of flavin absorption upon addition of 3-hydroxybenzoate); Rhodococcus jostii [Sucharitakul 2016]
- Y217F (the mutant enzyme has a Kd value for 3-hydroxybenzoate binding of 7.5 mM, which is about 50fold larger than that found for wild-type enzyme. The results indicate that Tyr217 is necessary for substrate binding); Rhodococcus jostii [Sucharitakul 2016]
- Y217S (the mutant enzyme does not show any perturbation of flavin absorption upon addition of 3-hydroxybenzoate); Rhodococcus jostii [Sucharitakul 2016]
- Y221F (site-directed mutagenesis, the mutant shows reduced activity compared to wild-type enzyme, comparison of FAD contents); Martelella sp. AD-3 [Chen 2018]
- Y306H (site-directed mutagenesis, the mutant shows reduced activity compared to wild-type enzyme, comparison of FAD contents); Martelella sp. AD-3 [Chen 2018]

Subunits:
- Ser166 and Arg169 form the highly conserved SXXR motif important for structure and function of the enzyme; Klebsiella oxytoca [Liu 2005]
- x * 44000, about, SDS-PAGE; Klebsiella oxytoca [Liu 2005]
- x * 49900, calculated from amino acid sequence; Candida parapsilosis [Holesova 2011]
- homodimer (2 * 46000, recombinant His-tagged enzyme SDS-PAGE); Martelella sp. AD-3 [Chen 2018]
- homodimer (2 * 47000); Rhodococcus jostii [Sucharitakul 2012]
- homodimer (2 * 47000, SDS-PAGE); Rhodococcus jostii [Montersino 2012]
- homodimer (x-ray crystallography); Rhodococcus jostii [Montersino 2013]
- monomer (1 * 42000, SDS-PAGE); Klebsiella pneumoniae [Suarez 1995]
- monomer (1 * 43000, recombinant enzyme, SDS-PAGE); Polaromonas naphthalenivorans [Park 2007]
- monomer (1 * 44000, SDS-PAGE); Burkholderia cepacia [Wang 1987]
- monomer (1 * 67000, SDS-PAGE); Micrococcus sp. [Rajasekharan 1990]
- trimer (3 * 43000, His-tagged recombinant enzyme, SDS-PAGE); Pseudomonas alcaligenes [Gao 2005]
- trimer (3 * 45000, recombinant His-tagged NarX, SDS-PAGE); Rhodococcus sp. [Liu 2010]
- trimer (3 * 49000, recombinant Ncgl2923, SDS-PAGE); Corynebacterium glutamicum [Yang 2010]

Molecular weight:
- 108000 Da (gel filtration); Rhodococcus jostii [Montersino 2012]
- 119000 Da (recombinant His-tagged NarX, gel filtration); Rhodococcus sp. [Liu 2010]
- 125000 Da (recombinant Ncgl2923, gel filtration); Corynebacterium glutamicum [Yang 2010]
- 130000 Da (His-tagged recombinant enzyme, native PAGE and gel filtration); Pseudomonas alcaligenes [Gao 2005]
- 40000-45000 Da (gel filtration, SDS-PAGE); Burkholderia cepacia [Wang 1987]
- 41500 Da (gel filtration); Klebsiella pneumoniae [Suarez 1995]
- 42000 Da (1 * 42000, SDS-PAGE); Klebsiella pneumoniae [Suarez 1995]
- 43000 Da (3 * 43000, His-tagged recombinant enzyme, SDS-PAGE); Pseudomonas alcaligenes [Gao 2005]
- 43000 Da (recombinant enzyme, gel filtration); Polaromonas naphthalenivorans [Park 2007]
- 44000 Da (1 * 44000, SDS-PAGE); Burkholderia cepacia [Wang 1987]
- 44000 Da (x * 44000, about, SDS-PAGE); Klebsiella oxytoca [Liu 2005]
- 45000 Da (3 * 45000, recombinant His-tagged NarX, SDS-PAGE); Rhodococcus sp. [Liu 2010]
- 47000 Da (2 * 47000); Rhodococcus jostii [Sucharitakul 2012]
- 47000 Da (2 * 47000, SDS-PAGE); Rhodococcus jostii [Montersino 2012]
- 49000 Da (3 * 49000, recombinant Ncgl2923, SDS-PAGE); Corynebacterium glutamicum [Yang 2010]
- 49900 Da (x * 49900, calculated from amino acid sequence); Candida parapsilosis [Holesova 2011]
- 67000 Da (SDS-PAGE); Micrococcus sp. [Rajasekharan 1990]
- 70000 Da (gel filtration); Micrococcus sp. [Rajasekharan 1990]
- 85000 Da (sedimentation equilibrium measurement); Pseudomonas aeruginosa [Groseclose 1973]

pH optimum:
- 7 (soluble enzyme); Rhodococcus jostii [Srisook 2014]
- 7.4 (assay at); Rhodococcus sp. [Liu 2010]
- 7.5; Pseudomonas alcaligenes, Corynebacterium glutamicum [Gao 2005, Yang 2010]
- 8; Burkholderia cepacia, Micrococcus sp., Klebsiella pneumoniae [Wang 1987, Rajasekharan 1990, Suarez 1995, Suresh 2001]
- 8 (around pH 8.0); Rhodococcus jostii [Montersino 2012]
- 8 (assay at); Klebsiella oxytoca [Liu 2005]
- 8 (enzyme immobilized onto surface-functionalized electrospun polycaprolactone (PCL) fibers); Rhodococcus jostii [Srisook 2014]
- 8 (recombinant enzyme, phosphate buffer); Martelella sp. AD-3 [Chen 2018]
- 8.4; Polaromonas naphthalenivorans [Park 2007]

pH range:
- 5-9.4; Polaromonas naphthalenivorans [Park 2007]
- 5.5-8 (at pH 5.5-8, the residual activity of soluble enzyme is less than that of the immobilized one); Rhodococcus jostii [Srisook 2014]
- 6-8 (high activity range); Corynebacterium glutamicum [Yang 2010]
- 6-9; Pseudomonas alcaligenes [Gao 2005]
- 6.5-11 (no activity below pH 6.5 and above pH 11); Klebsiella pneumoniae [Suarez 1995]
- 9-10 (at pH 9 and 10, the enzyme activity of of the soluble enzyme is higher than that of the immobilized enzyme); Rhodococcus jostii [Srisook 2014]

Temperature optimum:
- 23 °C (assay at); Burkholderia cepacia [Yu 1987]
- 25 °C; Pseudomonas alcaligenes [Gao 2005]
- 25 °C (assay at); Corynebacterium glutamicum [Yang 2010]
- 25-30 °C; Klebsiella pneumoniae [Suarez 1995]
- 30 °C; Polaromonas naphthalenivorans [Park 2007]
- 30 °C (assay at); Micrococcus sp., Klebsiella oxytoca, Rhodococcus sp. [Sumathi 1998, Liu 2005, Liu 2010]
- 37 °C (recombinant enzyme); Martelella sp. AD-3 [Chen 2018]

Temperature range:
- 10-50 °C (inactive above 50°C); Polaromonas naphthalenivorans [Park 2007]
- 15-40 °C (no activity below 15°C and above 40°C); Klebsiella pneumoniae [Suarez 1995]
- 15-50 °C (no activity below 15°C and above 50°C); Pseudomonas alcaligenes [Gao 2005]

pH stability:
- 7-8.5 (in phosphate and Tris-HCl buffer); Klebsiella pneumoniae [Suarez 1995]

Thermal stability:
- 16-50 °C (enzyme activity is maintained at 16-37°C, and quickly lost at higher temperatures. The enzyme precipitates initially at 42°C and precipitates completely at 50°C); Martelella sp. AD-3 [Chen 2018]

Stability:
- complete inactivation at room temperature without glycerol after 18 h; Klebsiella pneumoniae [Suarez 1995]
- immobilized onto surface-functionalized electrospun polycaprolactone (PCL) fibers can tolerate the changes in temperature and pH better than the free enzyme can. The immobilized enzyme can be reused at least 10 times with more than 60% of the original activity at pH 8 and 25°C. The 3-hydroxybenzoate 6-hydroxylase fibers are potentially useful as a heterogeneous catalyst under the conditions in which free enzyme can not endure.; Rhodococcus jostii [Srisook 2014]

Storage:
- -80°C, purified recombinant enzyme, 50 mM MOPS or 100 mM potassium phosphate, 10% v/v glycerol, 0.2 mM FAD, 60% activity remaining after 3 months; Pseudomonas alcaligenes [Gao 2005]
- 22°C, rom temperature, purified recombinant enzyme, 50 mM MOPS or 100 mM potassium phosphate, 10% v/v glycerol, 0.2 mM FAD, complete loss of activity after 12 h; Pseudomonas alcaligenes [Gao 2005]
- 4°C, optimal storage in 50 mM phosphate or Tris buffer pH 8 with 10% glycerol; Klebsiella pneumoniae [Suarez 1995]
- 4°C, purified recombinant enzyme, 50 mM MOPS or 100 mM potassium phosphate, 10% v/v glycerol, 0.2 mM FAD, complete loss of activity after 3 days; Pseudomonas alcaligenes [Gao 2005]

Crystal structure:
- sitting drop vapor diffusion method, using 28% (w/v) PEG 4000, 0.2 M sodium acetate, and 0.1 M Tris-HCl (pH 8.5); Rhodococcus jostii [Montersino 2013]

Cloning:
- expressed in Escherichia coli Top10 cells; Rhodococcus jostii [Sucharitakul 2012, Montersino 2012, Montersino 2013]
- expression in Rhodococcus jostii RHA#2; Rhodococcus jostii [Montersino 2017]
- gene 3HB6H is encoded in a cluster that potentially encodes for gentisic acid degradation, sequence comparisons and phylogenetic analysis and tree recombinant expression of N-terminally His-tagged enzyme in Escherichia coli strain BL21(DE3); Martelella sp. AD-3 [Chen 2018]
- gene mhbM, DNA and amino acid sequence determination and analysis, expression of wild-type and mutant enzymes in Escherichia coli strain DH5alpha; Klebsiella oxytoca [Liu 2005]
- gene narX, DNA and amino acid sequence determination and analysis of the gentisate catabolic gene cluster. Among the 13 complete open reading frames deduced from this fragment, three narIKL encode the enzymes involved in the reactions of gentisate catabolism, of these, NarX is hydroxybenzoate 6-monooxygenase which converts 3-hydroxybenzoate to 2,5-dihydroxybenzoate. The narX gene is divergently transcribed with narIKL. Sequence comparisons, overview. Expression in of the His-tagged NarX in Escherichia coli strain Rosetta (DE3) pLysS; Rhodococcus sp. [Liu 2010]
- gene ncgl2923, sequence determination, analysis, and comparisons, functional overexpression in of N-terminally His-tagged Ncgl2923 in Escherichia coli strain BL21(DE3), subcloning in Escherichia coli strain DH5alpha; Corynebacterium glutamicum [Yang 2010]
- gene xlnD, DNA and amino acid sequence determination and analysis, subcloning and overexpression of the His-tagged enzyme in Escherichia coli strain DH5alpha, S17-1, and BL21(DE3); Pseudomonas alcaligenes [Gao 2005]
- orf2 or gene nagX, which does not encode salicylate 5-hydroxylase, but 3-hydroxybenzoate 6-hydroxylase, DNA and amino acid sequence determination and analysis, genetic organization, overview, overexpression of wild-type and mutant enzymes in Escherichia coli strain BL21(DE3); Polaromonas naphthalenivorans [Park 2007]

Purification:
- 98% homogeneity; Micrococcus sp. [Sumathi 2000]
- DEAE-Sepharose column chromatography and Sephadex G-25 gel filtration; Rhodococcus jostii [Sucharitakul 2012]
- homogeneity; Pseudomonas aeruginosa, Burkholderia cepacia, Klebsiella pneumoniae [Groseclose 1973, Wang 1987, Suarez 1995]
- Ni-NTA agarose column chromatography and Q-Sepharose column chromatography; Rhodococcus jostii [Montersino 2012]
- recombinant His-tagged NarX from Escherichia coli strain Rosetta (DE3) pLysS by nickel affinity chromatography to homogeneity; Rhodococcus sp. [Liu 2010]
- recombinant N-terminally His-tagged enzyme from Escherichia coli strain BL21(DE3) by nickel affinity chromatography; Martelella sp. AD-3 [Chen 2018]
- recombinant N-terminally His-tagged Ncgl2923 from Escherichia coli strain BL21(DE3) by nickel affinity chromatography to homogeneity; Corynebacterium glutamicum [Yang 2010]
- recombinnat His-tagged enzyme from Escherichia coli by metal chelating chromatography; Pseudomonas alcaligenes [Gao 2005]
- single step purification using substrate-mediated interaction of the enzyme with blue-Sepharose, homogeneity; Micrococcus sp. [Rajasekharan 1990]

Application:
- analysis (3-hydroxybenzoate 6-hydroxylase (3HB6H, EC 1.14.13.24) from Rhodococcus jostii RHA1 is used as a lipid-containing reference protein for enzyme 4-hydroxybenzoate 1-hydroxylase, 4HB1H (EC 1.14.13.64). Models for Cp_4HB1H from Candida parapsilosis strain CBS604, Fo_4HB1H-like from Fusarium oxysporum, and VibMO1 from Boreostereum vibrans (UniProt ID A0A167KUL3) are generated using Rhodococcus jostii Rj_3HB6H (PDB ID 4bk1) and Pseudomonas putida Pp_SALH (PDB ID 5evy) as template structures, overview); Rhodococcus jostii [Westphal 2021]

Names used:
- 3-hydroxybenzoate 6-hydroxylase; Klebsiella oxytoca, Polaromonas naphthalenivorans, Corynebacterium glutamicum, Rhodococcus jostii, Candida parapsilosis, Martelella sp. AD-3 [Liu 2005, Park 2007, Yang 2010, Sucharitakul 2012, Montersino 2012, Montersino 2013, Sucharitakul 2013, Holesova 2011, Sucharitakul 2016, Montersino 2017, Westphal 2021, Chen 2018]
- 3-hydroxybenzoate-6-hydroxylase; Pseudomonas alcaligenes [Gao 2005]
- 3HB6H; Rhodococcus jostii, Martelella sp. AD-3 [Sucharitakul 2012, Montersino 2012, Montersino 2013, Sucharitakul 2013, Sucharitakul 2016, Montersino 2017, Srisook 2014, Westphal 2021, Chen 2018]
- MNX2; Candida parapsilosis [Holesova 2011]
- Mnx2p; Candida parapsilosis [Holesova 2011]
- NagX; Polaromonas naphthalenivorans [Park 2007]
- NarX; Rhodococcus sp. [Liu 2010]
- Ncgl2923; Corynebacterium glutamicum [Yang 2010]
- XlnD; Pseudomonas alcaligenes [Gao 2005]

References:
[Groseclose 1973] Groseclose, E.E.; Ribbons, D.W. 3-Hydroxybenzoate 6-hydroxylase from Pseudomonas aeruginosa (1973), Biochem. Biophys. Res. Commun., 55, 897-903.
[Wang 1987] Wang, L.H.; Hamzah, R.Y.; Yu, Y.; Tu, S.C. Pseudomonas cepacia 3-hydroxybenzoate 6-hydroxylase: induction, purification, and characterization (1987), Biochemistry, 26, 1099-1104.
[Yu 1987] Yu, Y.; Wang, L.H.; Tu, S.C. Pseudomonas cepacia 3-hydroxybenzoate 6-hydroxylase: stereochemistry, isotope effects, and kinetic mechanism (1987), Biochemistry, 26, 1105-1110.
[Rajasekharan 1990] Rajasekharan, S.; Rajasekharan, R.; Vaidyanathan, C.S. Substrate-mediated purification and characterization of a 3-hydroxybenzoic acid-6-hydroxylase from Micrococcus (1990), Arch. Biochem. Biophys., 278, 21-25.
[Suarez 1995] Suarez, M.; Ferrer, E.; Garrido-Pertierra, A.; Martin, M. Purification and characterization of the 3-hydroxybenzoate-6-hydroxylase from Klebsiella pneumoniae (1995), FEMS Microbiol. Lett., 126, 283-290.
[Sumathi 1998] Sumathi, S.; Dasgupta, D.; Vaidyanathan, C.S. Chemical modification of 3-HBA-6-hydroxylase by phenylglyoxal: kinetic and physicochemical studies on the modified enzyme (1998), Indian J. Biochem. Biophys., 35, 266-272.
[Sumathi 2000] Sumathi, S.; Dasgupta, D. Reactivity of 3-HBA-6-hydroxylase with diethylpyrocarbonate and N-bromosuccinimide: Effect of chemical modifications on kinetic and spectral properties of the enzyme (2000), Biotechnol. Prog., 16, 577-582.
[Suresh 2001] Suresh, S.; Dasgupta, D. Interaction of 3-hydroxybenzoate with 3-hydroxybenzoate-6-hydroxylase (2001), Biotechnol. Prog., 17, 1026-1031.
[Liu 2005] Liu, D.Q.; Liu, H.; Gao, X.L.; Leak, D.J.; Zhou, N.Y. Arg169 is essential for catalytic activity of 3-hydroxybenzoate 6-hydroxylase from Klebsiella pneumoniae M5a1 (2005), Microbiol. Res., 160, 53-59.
[Gao 2005] Gao, X.; Tan, C.L.; Yeo, C.C.; Poh, C.L. Molecular and biochemical characterization of the xlnD-encoded 3-hydroxybenzoate 6-hydroxylase involved in the degradation of 2,5-xylenol via the gentisate pathway in Pseudomonas alcaligenes NCIMB 9867 (2005), J. Bacteriol., 187, 7696-7702.
[Park 2007] Park, M.; Jeon, Y.; Jang, H.H.; Ro, H.S.; Park, W.; Madsen, E.L.; Jeon, C.O. Molecular and biochemical characterization of 3-hydroxybenzoate 6-hydroxylase from Polaromonas naphthalenivorans CJ2 (2007), Appl. Environ. Microbiol., 73, 5146-5152.
[Liu 2010] Liu, T.T.; Xu, Y.; Liu, H.; Luo, S.; Yin, Y.J.; Liu, S.J.; Zhou, N.Y. Functional characterization of a gene cluster involved in gentisate catabolism in Rhodococcus sp. strain NCIMB 12038 (2010), Appl. Microbiol. Biotechnol., 90, 671-678.
[Yang 2010] Yang, Y.F.; Zhang, J.J.; Wang, S.H.; Zhou, N.Y. Purification and characterization of the ncgl2923-encoded 3-hydroxybenzoate 6-hydroxylase from Corynebacterium glutamicum (2010), J. Basic Microbiol., 50, 599-604.
[Sucharitakul 2012] Sucharitakul, J.; Wongnate, T.; Montersino, S.; van Berkel, W.J.; Chaiyen, P. Reduction kinetics of 3-hydroxybenzoate 6-hydroxylase from Rhodococcus jostii RHA1 (2012), Biochemistry, 51, 4309-4321.
[Montersino 2012] Montersino, S.; van Berkel, W.J. Functional annotation and characterization of 3-hydroxybenzoate 6-hydroxylase from Rhodococcus jostii RHA1 (2012), Biochim. Biophys. Acta, 1824, 433-442.
[Montersino 2013] Montersino, S.; Orru, R.; Barendregt, A.; Westphal, A.H.; van Duijn, E.; Mattevi, A.; van Berkel, W.J. Crystal structure of 3-hydroxybenzoate 6-hydroxylase uncovers lipid-assisted flavoprotein strategy for regioselective aromatic hydroxylation (2013), J. Biol. Chem., 288, 26235-26245.
[Sucharitakul 2013] Sucharitakul, J.; Tongsook, C.; Pakotiprapha, D.; van Berkel, W.J.; Chaiyen, P. The reaction kinetics of 3-hydroxybenzoate 6-hydroxylase from Rhodoccocus jostii RHA1 provide an understanding of the para-hydroxylation enzyme catalytic cycle (2013), J. Biol. Chem., 288, 35210-35221.
[Holesova 2011] Holesova, Z.; Jakubkova, M.; Zavadiakova, I.; Zeman, I.; Tomaska, L.; Nosek, J. Gentisate and 3-oxoadipate pathways in the yeast Candida parapsilosis: identification and functional analysis of the genes coding for 3-hydroxybenzoate 6-hydroxylase and 4-hydroxybenzoate 1-hydroxylase (2011), Microbiology, 157, 2152-2163.
[Sucharitakul 2016] Sucharitakul, J.; Medhanavyn, D.; Pakotiprapha, D.; van Berkel, W.J.; Chaiyen, P. Tyr217 and His213 are important for substrate binding and hydroxylation of 3-hydroxybenzoate 6-hydroxylase from Rhodococcus jostii RHA1 (2016), FEBS J., 283, 860-881 .
[Montersino 2017] Montersino, S.; Te Poele, E.; Orru, R.; Westphal, A.H.; Barendregt, A.; Heck, A.J.R.; van der Geize, R.; Dijkhuizen, L.; Mattevi, A.; van Berkel, W.J.H. 3-Hydroxybenzoate 6-hydroxylase from Rhodococcus jostii RHA1 contains a phosphatidylinositol cofactor (2017), Front. Microbiol., 8, 1110 .
[Srisook 2014] Srisook, T.; Vongsetskul, T.; Sucharitakul, J.; Chaiyen, P.; Tangboriboonrat, P. Immobilization of 3-hydroxybenzoate 6-hydroxylase onto functionalized electrospun polycaprolactone ultrafine fibers A novel heterogeneous catalyst (2014), React. Funct. Polym., 82, 41-46 .
[Westphal 2021] Westphal, A.H.; Tischler, D.; van Berkel, W.J.H. Natural diversity of FAD-dependent 4-hydroxybenzoate hydroxylases (2021), Arch. Biochem. Biophys., 702, 108820 .
[Chen 2018] Chen, X.; Tang, H.; Liu, Y.; Xu, P.; Xue, Y.; Lin, K.; Cui, C. Purification and initial characterization of 3-hydroxybenzoate 6-hydroxylase from a halophilic Martelella strain AD-3 (2018), Front. Microbiol., 9, 1335 .